Organism: Rhizobium leguminosarum bv. viciae

Member: Lipopolysaccharide core biosynthesis mannosyltransferase LpcC, gene lpcC, UniProt O68547, EC 2.4.-.-
  Function: Acts at transfer of mannose group to a 3-deoxy-D-mono octulonic acid (KDO) via an alpha-1,5 linkage.

Pathway: LPS core biosynthesis (bacterial outer membrane biogenesis) in Rhizobium leguminosarum bv. viciae.
